A biochemical reaction

[Equation]
S-Alkyl-L-cysteine S-oxide <=> Alkyl sulfenate + Dehydroalanine

[Compounds]
* Dehydroalanine (C02218, C3H5NO2)
* Alkyl sulfenate (C02245, HSOR)
* S-Alkyl-L-cysteine S-oxide (C03726, C3H6NO3SR)

[Substrate-product pairs]
* Dehydroalanine / S-Alkyl-L-cysteine S-oxide (RC01020)
* Alkyl sulfenate / S-Alkyl-L-cysteine S-oxide (RC01539)

This reaction is S-alkyl-L-cysteine S-oxide alkyl-sulfenate-lyase.
KEGG reaction R03901

[Enzymes]
* alliin lyase (EC 4.4.1.4)

[Cross-references]
* RHEA: 20144
